multiple organisms: enzymatic reactions outside pathways, EC 1.1 (part 2 of 2)

Source: MetaCyc

Reactions (part 2 of 2):
- chenodeoxycholate + NADP+ <=> 7α-hydroxy-3-oxo-5β-cholanate + NADPH + H+ (EC 1.1.1.392; RXN-17413)
   enzyme: chenodeoxycholate 3α-dehydrogenase [Mediterraneibacter gnavus ATCC 29149], encoded by RUMGNA_02133
- a 3β-hydroxy-4α-carboxysteroid + NAD+ => a 3-oxosteroid + NADH + CO2 (EC 1.1.1.418; RXN-20374)
   enzyme: 3β-hydroxysteroid dehydrogenase/C4-decarboxylase [Arabidopsis thaliana], encoded by 3β-HSD/D2 (At2g26260), 3β-HSD/D1 (At1g47290)
- UDP-N-acetyl-α-D-galactosamine + 2 NAD(P)+ + H2O => UDP-N-acetyl-α-D-galactosaminouronate + 2 NAD(P)H + 3 H+ (EC 1.1.1.136; RXN-14756)
   enzyme: UDP-N-acetylgalactosamine 6-dehydrogenase [Pseudomonas aeruginosa], encoded by wbpO (CAZ10_03215)
- a phthiodiolenone + NADPH + H+ => a phthiodiolone + NADP+ (EC 1.1.1.M10; RXN-17245)
   enzyme: phthiodiolenon reductase [Mycobacterium tuberculosis], encoded by Rv2953
   enzyme: phthiodiolenone reductase [Mycobacterium bovis], encoded by Mb2977 (BQ2027_MB2977)
- N-acetyl-α-D-glucosamine + H2O + NAD+ <=> N-acetyl-D-glucosaminate + NADH + 2 H+ (EC 1.1.1.240; N-ACETYLHEXOSAMINE-1-DEHYDROGENASE-RXN)
   enzyme: N-acetyl-α-D-glucosamine 1-dehydrogenase, gene not recorded (protein N-acetylhexosamine 1-dehydrogenase monomer)
- D-galactopyranose + NAD(P)+ <=> D-galactono-1,5-lactone + NAD(P)H + H+ (EC 1.1.1.359; RXN-14234)
   enzyme: galactose 1-dehydrogenase [NAD(P)+] [Sulfolobus solfataricus], encoded by gdh (O93715)
- C31-phthiodiolone A + NADPH + H+ => C31-phthiotriol + NADP+ (EC 1.1.1.M11; RXN-17223)
   enzyme: phthiodiolone ketoreductase [Mycobacterium tuberculosis], encoded by Rv2951c
- 1,3,4-butanetriol + NADP+ <=> (3R)-3,4-dihydroxybutanal + NADPH + H+ (EC 1.1.1.2; RXN0-7154)
   enzyme: D-3,4-dihydroxybutanal reductase [Escherichia coli], encoded by yqhD (b3011); located in cytosol
- a sugar alcohol + oxygen => an aldose + hydrogen peroxide (EC 1.1.3.41; RXN-9926)
   enzyme: alditol oxidase [Streptomyces sp. IKD472/FERM P-14339], encoded by xyoA (Q9KX73); cofactors: FAD
- tylosin + NADPH + H+ => relomycin + NADP+ (EC 1.1.1.-; RXN-15072)
   enzyme: tylosin reductase, gene not recorded (protein tylosin reductase small subunit + tylosin reductase large subunit); cofactors: FAD
- a phenolphthiodiolenone + NADPH + H+ => a phenolphthiodiolone + NADP+ (EC 1.1.1.M10; RXN-17242)
   enzyme: phenolphthiodiolenone reductase [Mycobacterium bovis], encoded by Mb2977 (BQ2027_MB2977)
   enzyme: phenolphthiodiolenone A reductase [Mycobacterium tuberculosis], encoded by Rv2953
- 3-dehydrosphinganine + NADPH + H+ => L-threo-sphinganine + NADP+ (EC 1.1.1.102; RXN-12645)
   enzyme: 3-ketodihydrosphinganine (C18) reductase [Arabidopsis thaliana], encoded by TSC10A (At3g06060); located in endoplasmic reticulum membrane
- D-glucopyranose 6-phosphate + NAD+ => 6-phospho D-glucono-1,5-lactone + NADH + H+ (EC 1.1.1.388; RXN-16652)
   enzyme: glucose-6-phosphate dehydrogenase (NAD+) [Haloferax volcanii], encoded by azf (HVO_0511)
- (S)-lactate + oxygen => pyruvate + hydrogen peroxide (EC 1.1.3.2; LACTATE-2-MONOOXYGENASE-RXN)
   enzyme: lactate oxidase [Aerococcus viridans], encoded by lctO (D4YFM2); cofactors: FMN
- 1-phenylpropane-1,2-dione + NADH + H+ => (S)-phenylacetylcarbinol + NAD+ (EC 1.1.1.422; RXN-21132)
   enzyme: pseudoephedrine dehydrogenase [Arthrobacter sp. TS-15], encoded by pseDH
- (R)-mandelonitrile + oxygen => benzoyl cyanide + hydrogen peroxide (EC 1.1.3.49; RXN-17966)
   enzyme: (R)-mandelonitrile oxidase, gene not recorded; cofactors: FAD
   enzyme: (R)-mandelonitrile oxidase [Chamberlinius hualienensis], encoded by ChuaMOX
- xylitol + oxygen => α-D-xylopyranose + hydrogen peroxide (EC 1.1.3.41; 1.1.3.41-RXN)
   enzyme: xylitol oxidase [Streptomyces sp. IKD472/FERM P-14339], encoded by xyoA (Q9KX73); cofactors: FAD
- L-quinate + NAD+ => 3-dehydroquinate + NADH + H+ (EC 1.1.1.24; RXN-20483)
   enzyme: quinate dehydrogenase [Corynebacterium glutamicum], encoded by qsuD (Cgl0424)
- 3-α-hydroxyglycyrrhetinate + NADP+ <=> 3-oxoglycyrrhetinate + NADPH + H+ (EC 1.1.1.230; 1.1.1.230-RXN)
   enzyme: 3α-hydroxyglycyrrhetinate dehydrogenase, gene not recorded
- 12α-hydroxy-3-oxocholan-24-oyl-CoA + NADH + H+ => deoxycholoyl-CoA + NAD+ (EC 1.1.1.395; 3OHSTEROXRED-RXN)
   enzyme: deoxycholoyl-CoA 3-dehydrogenase [Clostridium scindens], encoded by baiA2 (P19337), baiA3 (P07914)
- 4-nitrobenzaldehyde + NADPH + H+ => 4-nitrobenzyl alcohol + NADP+ (EC 1.1.1.91; RXN0-5141)
   enzyme: 4-nitrobenzaldehyde reductase [Bacillus subtilis], encoded by yvgN (BSU33400)
   enzyme: 4-nitrobenzaldehyde reductase [Escherichia coli], encoded by dkgB (b0207); located in cytosol
- scyllo-inositol + NADP+ <=> scyllo-inosose + NADPH + H+ (EC 1.1.1.371; RXN-14347)
   enzyme: scyllo-inositol dehydrogenase (NADP+) [Bacillus subtilis], encoded by iolW (BSU33530)
- glyoxylate + NADPH + H+ => glycolate + NADP+ (EC 1.1.1.79; GLYOXYLATE-REDUCTASE-NADP+-RXN)
   enzyme: glyoxylate reductase [Escherichia coli], encoded by ghrB (b3553), ghrA (b1033); located in inner membrane (sensu Gram-negative Bacteria), cytosol
   enzyme: glyoxylate reductase [Homo sapiens], encoded by GRHPR (MSTP035)
   enzyme: glyoxylate reductase (NADP+) [Arabidopsis thaliana], encoded by HPR2 (At1g79870); located in cytosol
   enzyme: glyoxylate reductase (NADP+) [Arabidopsis thaliana], encoded by HPR3 (At1g12550); located in plastid
- an alcohol + NADP+ <=> an aldehyde + NADPH + H+ (EC 1.1.1.2; ALCOHOL-DEHYDROGENASE-NADPORNOP+-RXN)
   enzyme: aldehyde reductase [Escherichia coli], encoded by yqhD (b3011); cofactors: Zn2+; located in cytosol
   enzyme: aldehyde reductase [Escherichia coli], encoded by yahK (b0325)
   enzyme: NADP+-dependent aldehyde reductase [Escherichia coli], encoded by ybbO (b0493)
   enzyme: aldehyde reductase [Escherichia coli], encoded by ahr (b4269); located in cytosol
- (S)-3-hydroxy-(9Z)-hexadecenoyl-CoA + NAD+ => 3-oxo-(9Z)-hexadecenoyl-CoA + NADH + H+ (EC 1.1.1.35; RXN-17790)
   enzyme: 3-hydroxyacyl-CoA dehydrogenase [Escherichia coli], encoded by fadB (b3846); inhibited by iodoacetamide, tris-hydrochloride
   enzyme: 3-hydroxyacyl-CoA dehydrogenase [Escherichia coli], encoded by fadJ (b2341); located in cytosol
- GDP-6-deoxy-4-keto-L-xylo-heptose + NADPH + H+ <=> GDP-6-deoxy-L-gluco-heptose + NADP+ (EC 1.1.1.-; RXN-16169)
   enzyme: GDP-6-deoxy-4-keto-L-xylo-heptose 4-reductase [Campylobacter jejuni], encoded by mlghC (Q0P8I6)
- D-galactopyranose + oxygen => D-galacto-hexodialdose + hydrogen peroxide (EC 1.1.3.9; GALACTOSE-OXIDASE-RXN)
   enzyme: galactose oxidase [Gibberella zeae], encoded by GaoA (P0CS93); cofactors: copper-complexed cysteinyltyrosyl radical, Cu2+
- methanol + an oxidized unknown electron carrier => formaldehyde + a reduced unknown electron carrier (EC 1.1.99.37; RXN-21247)
   enzyme: methanol:N,N-dimethyl-4-nitrosoaniline oxidoreductase [Mycobacterium sp. DSM 3803], encoded by mdo (C5MRT8); cofactors: NADP+, Mg2+, Zn2+
- (-)-thujan-3-ol + NAD+ <=> (-)-thujan-3-one + NADH + H+ (EC 1.1.1.-; RXN-13053)
   enzyme: (-)-thujanol dehydrogenase, gene not recorded (protein (+)-borneol dehydrogenase)
- a (2S)-2-hydroxycarboxylate + NAD+ <=> a 2-oxo carboxylate + NADH + H+ (EC 1.1.1.337; RXN-13927)
   enzyme: L-2-hydroxycarboxylate dehydrogenase (NAD+) [Methanocaldococcus jannaschii], encoded by comC (MJ1425); located in cytosol
- 3-methylbutanal + NAD(P)H + H+ => 3-methylbutanol + NAD(P)+ (EC 1.1.1.265; 1.1.1.265-RXN)
   enzyme: 3-methylbutanal reductase [Saccharomyces cerevisiae], encoded by GRE2 (YOL151W)
- 5-dehydro-D-gluconate + NADPH + H+ => D-gluconate + NADP+ (EC 1.1.1.-; RXN-14367)
   enzyme: D-gluconate 5-dehydrogenase [Gluconobacter oxydans], encoded by gno (GOX2187)
   enzyme: 5-dehydro-D-gluconate reductase [Thermotoga maritima], encoded by uxaD (Q9WYS2)
- levoglucosan + NAD+ <=> 3-dehydrolevoglucosan + NADH + H+ (EC 1.1.1.425; RXN-20952)
   enzyme: levoglucosan dehydrogenase [Pseudarthrobacter phenanthrenivorans], encoded by Asphe3_10730
- a primary alcohol + NAD+ <=> an aldehyde + NADH + H+ (EC 1.1.1.1; ALCOHOL-DEHYDROG-GENERIC-RXN)
   enzyme: alcohol dehydrogenase [Saccharomyces cerevisiae], encoded by ADH4 (YGL256W), ADH3 (YMR083W), ADH2 (YMR303C), ADH1 (YOL086C)
   enzyme: alcohol dehydrogenase [Escherichia coli], encoded by adhE (b1241); cofactors: Fe2+; located in cytosol
   enzyme: alcohol dehydrogenase [Corynebacterium glutamicum], encoded by adhA (Q8NLX9)
   enzyme: alcohol dehydrogenase [Escherichia coli], encoded by adhP (b1478); located in cytosol
   enzyme: alcohol dehydrogenase, gene not recorded
   enzyme: alcohol dehydrogenase [Mycobacterium tuberculosis], encoded by adhE
- levodione + NADH + H+ => (4R,6R)-actinol + NAD+ (EC 1.1.1.M48; RXN-19806)
   enzyme: levodione reductase [Leifsonia aquatica], encoded by lvr (Q9LBG2); activated by K+; inhibited by 2-methylpentane-2,4-diol
- glycerol + NADP+ <=> D-glyceraldehyde + NADPH + H+ (EC 1.1.1.372, 1.1.1.72; GLYCEROL-DEHYDROGENASE-NADP+-RXN)
   enzyme: D-glyceraldehyde reductase [Trichoderma reesei], encoded by GLD1 (Q0GYU5)
- oxygen + β-D-glucopyranose => D-glucono-1,5-lactone + hydrogen peroxide (EC 1.1.3.4; GLUCOSE-OXIDASE-RXN)
   enzyme: glucose oxidase [Aspergillus niger], encoded by gox (P13006)
- a (2R,3R)-dihydroflavonol + NADPH + H+ => a (2R,3S,4S)-leucoanthocyanidin + NADP+ (EC 1.1.1.219; RXN-17678)
   enzyme: dihydroflavonol 4-reductase, gene not recorded
   enzyme: dihydroflavonol 4-reductase, gene not recorded; inhibited by p-hydroxymercuribenzoate
   enzyme: dihydroflavanol 4-reductase [Arabidopsis thaliana], encoded by TT3
- testosterone + NAD+ <=> androst-4-ene-3,17-dione + NADH + H+ (EC 1.1.1.239; TESTOSTERONE-17-BETA-DEHYDROGENASE-RXN)
   enzyme: Aldo-keto reductase family 1 member C3 [Homo sapiens], encoded by AKR1C3 (P42330)
- 6-dehydro-virginiae butanolide A + NADPH + H+ => virginiae butanolide A + NADP+ (EC 1.1.1.413; RXN-18643)
   enzyme: (4R)-4-(hydroxymethyl)-3-(5-methylhexanoyl)oxolan-2-one reductase [Streptomyces virginiae], encoded by barS1 (Q9LBV3)
- H+ + L-glyceraldehyde 3-phosphate + NADPH => sn-glycerol 3-phosphate + NADP+ (EC 1.1.1.-; RXN0-5410)
   enzyme: L-glyceraldehyde 3-phosphate reductase [Escherichia coli], encoded by gpr (b3001)
- D-xylopyranose + NADP+ <=> D-xylono-1,5-lactone + NADPH + H+ (EC 1.1.1.179; D-XYLOSE-1-DEHYDROGENASE-NADP+-RXN)
   enzyme: D-xylose dehydrogenase [Haloferax volcanii], encoded by xdh (HVO_B0028)
   enzyme: D-xylose dehydrogenase [Haloarcula marismortui], encoded by xdh (rrnAC3034); activated by sodium chloride, Mg2+, potassium chloride
- an 11-β-hydroxysteroid + NADP+ <=> an 11-oxosteroid + NADPH + H+ (EC 1.1.1.146; 11-BETA-HYDROXYSTEROID-DEHYDROGENASE-RXN)
   enzyme: corticosteroid 11-beta-dehydrogenase [Homo sapiens], encoded by HSD11B1 (P28845)
- a cyclic alcohol + a quinone => a cyclic ketone + a quinol (EC 1.1.5.7; RXN-11239)
   enzyme: cyclic alcohol dehydrogenase, gene not recorded (protein membrane-bound cyclic alcohol dehydrogenase); cofactors: pyrroloquinoline quinone; activated by 1,2-butanediol
- 3-chloro-1-phenyl-1-propanone + NADPH + H+ => (S)-3-chloro-1-phenyl-1-propanol + NADP+ (EC 1.1.1.-; RXN-14687)
   enzyme: 3-chloro-1-phenyl-1-propanone reductase [Saccharomyces cerevisiae], encoded by GRE2 (YOL151W)
- C31-phthiodiolenone A + NADPH + H+ => C31-phthiodiolone A + NADP+ (EC 1.1.1.M10; RXN-17230)
   enzyme: C31-phthiodiolenone A reductase [Mycobacterium bovis], encoded by Mb2977 (BQ2027_MB2977)
   enzyme: C31-phthiodiolenone A reductase [Mycobacterium tuberculosis], encoded by Rv2953
- 6-dehydro-SCB2 + NADPH + H+ => SCB2 + NADP+ (EC 1.1.1.eb; RXN-18657)
   enzyme: (4R)-4-(hydroxymethyl)-3-octanoyloxolan-2-one 6-reductase (6R-forming) [Streptomyces coelicolor], encoded by scbB (Q9RKS8)
- an oxidized unknown electron carrier + β-D-cellobiose <=> a reduced unknown electron carrier + cellobiono-1,5-lactone (EC 1.1.99.18; CELLOBIOSE-DEHYDROGENASE-ACCEPTOR-RXN)
   enzyme: cellobiose dehydrogenase [Humicola insolens], encoded by CDH (Q9P8H5); cofactors: 6-hydroxy-FAD
   enzyme: cellobiose dehydrogenase [Phanerochaete chrysosporium], encoded by CDH-1 (Q01738)
- L-sorbitol + NAD+ <=> L-fructose + NADH + H+ (EC 1.1.1.15; RXN-11826)
   enzyme: L-sorbitol dehydrogenase, gene not recorded (protein D-iditol 2-dehydrogenase)
- 5-α-androstan-3α,17β-diol + NAD(P)+ <=> 17-β-hydroxy-5-α-androstan-3-one + NAD(P)H + H+ (EC 1.1.1.213; RXN-12264)
   enzyme: 3α-hydroxysteroid dehydrogenase [Homo sapiens], encoded by RDH16 (O75452), DHRS9 (UNQ835/PRO1773)
   enzyme: 5-α-dihydrotestosterone dehydrogenase [Homo sapiens], encoded by AKR1C2 (P52895)
- sepiapterin + NADPH + H+ => L-threo-7,8-dihydrobiopterin + NADP+ (EC 1.1.1.325; RXN-13222)
   enzyme: sepiapterin reductase [Chlorobaculum tepidum], encoded by CT0609
- ethyl-2-methylacetoacetate + NADPH + H+ => ethyl-(2R)-methyl-(3S)-hydroxybutanoate + NADP+ (EC 1.1.1.-; RXN0-1941)
   enzyme: β-keto ester reductase [Escherichia coli], encoded by dkgA (b3012); located in cytosol
- a uridine in tRNA + NADPH + H+ => a 5,6-dihydrouridine in tRNA + NADP+ (EC 1.1.1.-; RXN0-1281)
   enzyme: tRNA-dihydrouridine16 synthase [Escherichia coli], encoded by dusC (b2140); located in cytosol
   enzyme: tRNA-dihydrouridine synthase [Escherichia coli], encoded by dusB (b3260), dusA (b4049); located in cytosol
- (2R)-3-sulfolactate + NAD(P)+ <=> 3-sulfopyruvate + NAD(P)H + H+ (EC 1.1.1.375; RXN-15670)
   enzyme: (2R)-3-sulfopyruvate dehydrogenase [Methanocaldococcus jannaschii], encoded by mdh (MJ0490)
- 3β-hydroxy-4α-methyl-5α-cholest-7-ene-4β-carboxylate + NAD(P)+ => 4α-methyl-5α-cholest-7-en-3-one + CO2 + NAD(P)H (EC 1.1.1.417; RXN-20100)
   enzyme: 3β-hydroxy-4β-methyl-5α-cholest-7-ene-4α-carboxylate 3-dehydrogenase, decarboxylating [Methylococcus capsulatus], encoded by sdmB (MCA1017)
- D-glucopyranose + oxygen => 2-dehydro-D-glucopyranose + hydrogen peroxide (EC 1.1.3.10; PYRANOSE-OXIDASE-RXN)
   enzyme: pyranose oxidase [Tricholoma matsutake], encoded by p2ox (Q8J2V8); cofactors: FAD
- sepiapterin + NADPH + H+ => L-erythro-7,8-dihydrobiopterin + NADP+ (EC 1.1.1.153; SEPIAPTERIN-REDUCTASE-RXN)
   enzyme: 7,8-dihydrobiopterin:NADP+ oxidoreductase [Homo sapiens], encoded by SPR (P35270)
- 1-phenylpropane-1,2-dione + NADH + H+ => (R)-phenylacetylcarbinol + NAD+ (EC 1.1.1.423; RXN-21133)
   enzyme: (1R,2S)-ephedrine 1-dehydrogenase [Arthrobacter sp. TS-15], encoded by edh
- (R)-benzoin + NADP+ <=> benzil + NADPH + H+ (EC 1.1.1.321; RXN-12897)
   enzyme: benzil reductase [(R)-benzoin-forming], gene not recorded
- H+ + methylglyoxal + NADH => hydroxyacetone + NAD+ (EC 1.1.1.-; RXN0-5213)
   enzyme: methylglyoxal reductase [Escherichia coli], encoded by ydjG (b1771); located in cytosol
- 3-dehydrocholate + NADPH + H+ => isocholate + NADP+ (EC 1.1.1.393; RXN-17414)
   enzyme: 3-oxo-ocholate 3-dehydrogenase [Mediterraneibacter gnavus ATCC 29149], encoded by RUMGNA_00694
- a 3β-hydroxy-δ5-steroid + NAD+ <=> a 3-oxo-δ5-steroid + NADH + H+ (EC 1.1.1.145; 1.1.1.145-RXN)
   enzyme: steroid Delta-isomerase [Homo sapiens], encoded by HSD3B1 (P14060); located in endoplasmic reticulum, membrane, mitochondrion
   enzyme: Steroid Delta-isomerase [Homo sapiens], encoded by HSD3B2 (P26439); located in membrane, endoplasmic reticulum, mitochondrion
- (S)-3-hydroxy-(7Z)-tetradecenoyl-CoA + NAD+ => 3-oxo-(7Z)-tetradecenoyl-CoA + NADH + H+ (EC 1.1.1.35; RXN-17794)
   enzyme: 3-hydroxyacyl-CoA dehydrogenase [Escherichia coli], encoded by fadJ (b2341); located in cytosol
   enzyme: 3-hydroxyacyl-CoA dehydrogenase [Escherichia coli], encoded by fadB (b3846); inhibited by tris-hydrochloride, iodoacetamide
- diacetyl + NADPH + H+ => acetoin + NADP+ (EC 1.1.1.-; ACETOINDEHYDROG-A-RXN)
   enzyme: dicarbonyl reductase [Mesocricetus auratus], encoded by DCXR (Q91XV4)
- furfural + NADH + H+ => furfuryl alcohol + NAD+ (EC 1.1.1.-; RXN-13099)
   enzyme: furfural reductase [Ralstonia eutropha], encoded by furX (Q46UZ9)
   enzyme: NADH-dependent furfural reductase [Saccharomyces cerevisiae], encoded by YNL134C
   enzyme: furfuryl:NAD+oxidoreductase [Saccharomyces cerevisiae], encoded by ADH1 (YOL086C)
   enzyme: furfural reductase [Saccharomyces cerevisiae], encoded by YLL056C; activated by Ni2+; inhibited by Ca2+, Cu2+, Fe3+, Zn2+
- (2S,3R,4S)-4-hydroxy-L-isoleucine + NAD+ <=> (2S,3R)-2-amino-3-methyl-4-ketopentanoate + NADH + H+ (EC 1.1.1.-; RXN-13637)
   enzyme: 4-hydroxy-L-isoleucine dehydrogenase [Bacillus thuringiensis], encoded by RBTH_06810 (Q3EZT0)
- (4R)-(-)-ipsdienol + NAD(P)+ <=> ipsdienone + NAD(P)H + H+ (EC 1.1.1.386; RXN-15051)
   enzyme: ipsdienol dehydrogenase [Ips pini], encoded by IDOLDH (G5DGA8)
- (R)-glycerate + NAD+ <=> tartronate semialdehyde + NADH + H+ (EC 1.1.1.60; RXN0-5289)
   enzyme: tartronate semialdehyde reductase [Escherichia coli], encoded by glxR (b0509); located in cytosol
- 4α-methyl-5α-cholest-7-en-3-one + NADPH + H+ => 4α-methyl-5α-cholest-7-en-3β-ol + NADP+ (EC 1.1.1.270; 1.1.1.270-RXN)
   enzyme: 4α-methyl-5α-cholest-7-en-3-one 3-reductase [Methylococcus capsulatus], encoded by sdmB (MCA1017)
   enzyme: 4α-methyl-5α-cholest-7-en-3β-ol 3-dehydrogenase [Homo sapiens], encoded by HSD17B7 (UNQ2563/PRO6243); located in endoplasmic reticulum membrane
- isochenodeoxycholate + NAD+ <=> 7α-hydroxy-3-oxo-5β-cholanate + NADH + H+ (EC 1.1.1.391; RXN-17411)
   enzyme: 3-oxo-chenodeoxycholate 3β-dehydrogenase [Eggerthella lenta DSM 2243], encoded by Elen_0198
   enzyme: 3beta-hydroxycholanate 3-dehydrogenase (NAD(+)) [Eggerthella sp. CAG:298], encoded by BN592_00768 (R7AF73)
- β-D-glucose 6-phosphate + an oxidized factor 420 <=> 6-phospho D-glucono-1,5-lactone + a reduced factor 420 (EC 1.1.98.2; RXN-11283)
   enzyme: glucose-6-phosphate dehydrogenase (coenzyme-F420) [Mycobacterium tuberculosis], encoded by fgd1 (Rv0407)
- a phenolphthiotriol + NADP+ <=> a phenolphthiodiolone + NADPH + H+ (EC 1.1.1.M11; RXN-17240)
   enzyme: phenolphthiodiolone ketoreductase [Mycobacterium marinum], encoded by MMAR_1758 (B2HIL3)
   enzyme: phenolphthiodiolone ketoreductase [Mycobacterium bovis], encoded by Mb2975c (BQ2027_MB2975C)
- (S)-2-hydroxyglutarate + NAD+ <=> 2-oxoglutarate + NADH + H+ (EC 1.1.1.399; RXN-16701)
   enzyme: 2-oxoglutarate reductase ((S)-2-hydroxyglutarate-forming) [Escherichia coli], encoded by serA (b2913); inhibited by 3-phospho-D-glycerate (noncompetitive), 3-phosphooxypyruvate (competitive), 2-oxoglutarate (competitive), 2-hydroxyglutarate (competitive), glycine (allosteric), L-serine (noncompetitive); located in cytosol
- isobutanal + NADPH + H+ => isobutanol + NADP+ (EC 1.1.1.-; RXN0-7119)
   enzyme: isobutyraldehyde reductase [Escherichia coli], encoded by yahK (b0325), ybbO (b0493)
   enzyme: isobutyraldehyde reductase [Escherichia coli], encoded by yghA (b3003), dkgA (b3012); located in cytosol
- 2-isocapryloyl-3R-hydroxymethyl-γ-butyrolactone + NADPH + H+ => SCB1 + NADP+ (EC 1.1.1.eb; RXN-18647)
   enzyme: (4R)-4-(hydroxymethyl)-3-(6-methylheptanoyl)oxolan-2-one 6-reductase (6R-forming) [Streptomyces coelicolor], encoded by scbB (Q9RKS8)
- oxygen + vanillyl alcohol => vanillin + hydrogen peroxide (EC 1.1.3.38; 1.1.3.38-RXN)
   enzyme: 4-allylphenol oxidase [Penicillium simplicissimum], encoded by VAOA (P56216)
- D-fructuronate + NADPH + H+ => D-mannonate + NADP+ (EC 1.1.1.-; RXN-14368)
   enzyme: D-fructuronate reductase [Thermotoga maritima], encoded by uxaD (Q9WYS2)
- D-arabinofuranose + NAD(P)+ <=> D-arabinono-1,4-lactone + NAD(P)H + H+ (EC 1.1.1.117; 1.1.1.117-RXN)
   enzyme: D-arabinose 1-dehydrogenase [NAD(P)(+)] [Saccharomyces cerevisiae], encoded by ARA1
- 5-amino-5-deoxy-3-dehydroshikimate + NADH + H+ => 5-amino-5-deoxyshikimate + NAD+ (EC 1.1.1.-; RXN-20253)
   enzyme: 5-amino-3-dehydroquinate dehydrogenase [Amycolatopsis mediterranei U32], encoded by rifI (A0A0H3CYS8)
- NAD+ + L-tartrate <=> H+ + NADH + 2-hydroxy-3-oxosuccinate (EC 1.1.1.93; TARTRATE-DEHYDROGENASE-RXN)
   enzyme: tartrate dehydrogenase, gene not recorded (protein tartrate dehydrogenase subunit); activated by K+ (allosteric), Rb+ (allosteric), Mn2+ (allosteric); inhibited by dihydroxyfumarate (competitive)
   enzyme: L-tartrate dehydrogenase [Escherichia coli], encoded by dmlA (b1800); located in cytosol
- 4-methyl-2-oxopentanoate + NADPH + H+ => (R)-2-hydroxy-4-methylpentanoate + NADP+ (EC 1.1.1.272; RXN-17525)
   enzyme: 4-methyl-2-oxopentanoate reductase (NADPH) [Aspergillus oryzae], encoded by morA (AO090011000368)
- 1,5-anhydro-D-fructose + NADPH + H+ => 1,5-anhydro-D-glucitol + NADP+ (EC 1.1.1.263; 1.1.1.263-RXN)
   enzyme: anhydrofructose reductase [Homo sapiens], encoded by AKR1E2 (Q96JD6)
   enzyme: 4anhydrofructose reductase [Sus scrofa], encoded by AKR1E2 (P82125)
- all-trans-retinol + NAD+ <=> all-trans-retinal + NADH + H+ (EC 1.1.1.105; RETINOL-DEHYDROGENASE-RXN)
   enzyme: all-trans-retinol dehydrogenase [Homo sapiens], encoded by RDH16 (O75452)
   enzyme: all-trans-retinol dehydrogenase [Homo sapiens], encoded by SDR16C5 (Q8N3Y7); located in endoplasmic reticulum membrane
- H+ + hydroxypyruvate + NADPH => (R)-glycerate + NADP+ (EC 1.1.1.-; RXN0-300)
   enzyme: hydroxypyruvate reductase [Escherichia coli], encoded by ghrA (b1033), ghrB (b3553); located in inner membrane (sensu Gram-negative Bacteria), cytosol
- a (2S)-2-hydroxycarboxylate + NAD(P)+ <=> a 2-oxo carboxylate + NAD(P)H + H+ (EC 1.1.1.375; RXN-15632)
   enzyme: L-2-hydroxycarboxylate dehydrogenase [NAD(P)+] [Methanocaldococcus jannaschii], encoded by mdh (MJ0490)
- 6-dehydro-SCB3 + NADPH + H+ => SCB3 + NADP+ (EC 1.1.1.eb; RXN-18658)
   enzyme: (4R)-4-(hydroxymethyl)-3-(6-methyloctanoyl)oxolan-2-one 6-reductase (6R-forming) [Streptomyces coelicolor], encoded by scbB (Q9RKS8)
- 2-hydroxy-1-phenyl-1-propanone + NADP+ <=> 1-phenylpropane-1,2-dione + NADPH + H+ (EC 1.1.1.320; RXN-14054)
   enzyme: 1-phenylpropane-1,2-dione reductase [Bacillus cereus], encoded by yueD (Q8RJB2); located in cytosol
- D-altritol + NAD+ <=> keto-D-psicose + NADH + H+ (EC 1.1.1.15; RXN-11827)
   enzyme: D-altriol dehydrogenase, gene not recorded (protein D-iditol 2-dehydrogenase)
- D-Iditol + NAD+ <=> keto-D-sorbose + NADH + H+ (EC 1.1.1.15; D-IDITOL-2-DEHYDROGENASE-RXN)
   enzyme: D-iditol 2-dehydrogenase, gene not recorded
- (S)-3-hydroxy-(5Z)-dodecenoyl-CoA + NAD+ => 3-oxo-(5Z)-dodecenoyl-CoA + NADH + H+ (EC 1.1.1.35; RXN-17798)
   enzyme: 3-hydroxyacyl-CoA dehydrogenase [Escherichia coli], encoded by fadB (b3846); inhibited by iodoacetamide, tris-hydrochloride
   enzyme: 3-hydroxyacyl-CoA dehydrogenase [Escherichia coli], encoded by fadJ (b2341); located in cytosol
- a polyhydroxylated tetraketide α-pyrone + NADP+ <=> a hydroxylated tetraketide α-pyrone + NADPH + H+ (EC 1.1.1.-; RXN-12182)
   enzyme: tetraketide α-pyrone reductase [Arabidopsis thaliana], encoded by TKPR1 (At4g35420), TKPR2 (At1g68540)
- D-glucopyranose + NAD(P)+ <=> D-glucono-1,5-lactone + NAD(P)H + H+ (EC 1.1.1.47; GLUCOSE-1-DEHYDROGENASE-RXN)
   enzyme: glucose 1-dehydrogenase [Homo sapiens], encoded by H6PD (O95479); located in endoplasmic reticulum
   enzyme: glucose dehydrogenase [Bacillus subtilis], encoded by gdh (BSU03930); activated by glycerol
   enzyme: glucose 1-dehydrogenase [NAD(P)(+)] [Bacillus megaterium], encoded by gdhIV
- 11-deoxycorticosterone + NADH + H+ => 4-pregnen-20,21-diol-3-one + NAD+ (EC 1.1.1.-; RXN-15607)
   enzyme: 11-deoxycorticosterone reductase [Escherichia coli], encoded by kduD (b2842); located in cytosol
- 5-α-androstan-3β,17β-diol + NADP+ => 17-β-hydroxy-5-α-androstan-3-one + NADPH + H+ (EC 1.1.1.210; RXN-24894)
   enzyme: Steroid Delta-isomerase [Homo sapiens], encoded by HSD3B1 (P14060); located in endoplasmic reticulum, membrane, mitochondrion
- (indol-3-yl)acetaldehyde + NADPH + H+ => indole-3-ethanol + NADP+ (EC 1.1.1.2; RXN-10717)
   enzyme: indole acetaldehyde reductase [Sus scrofa], encoded by AKR1A1 (P50578)
